Curated chemical-gene interactions, Comparative Toxicogenomics Database
Organism: Cavia

The compound results in increased activity of protein:
- ITPR1 (PMID 16278292)

Compound: Okadaic Acid (MeSH D019319)
